Relations of Homo sapiens TBL1Y in Comparative Toxicogenomics Database, through Pathway Commons
Pathway Commons computed the links between genes from records about chemicals. Many just mean that two genes share a chemical or a treatment in the cited papers.

TBL1Y has its expression controlled by INS [PMID 28628672].
TBL1Y is affected by 3-isobutyl-1-methyl-7H-xanthine [PMID 28628672]; CGP 52608 [PMID 28238834]; Lactic Acid [PMID 30851411]; aflatoxin B1 [PMID 22100608]; arsenite(3-) [PMID 23974009]; benzo[a]pyrene [PMID 20064835, 26238291, 27901495]; bisphenol A [PMID 28628672]; dexamethasone [PMID 28628672]; ethyl methanesulfonate [PMID 23649840]; formaldehyde [PMID 23649840]; indometacin [PMID 28628672]; methotrexate [PMID 24449571]; methyl methanesulfonate [PMID 23649840]; valproic acid [PMID 29154799].
TBL1Y is in a complex with RORA.